VPS29
Organism: Homo sapiens

Complexes listed under this subunit:
TBC1D5, VPS29 [PDB; PDB:5gtu]
VPS29 x2 [PDB; PDB:6xs9, PDB:5wyh]
VPS35L, VPS29 [PDB; PDB:8sym, PDB:8ese]
VPS26C, SNX17, VPS35L, VPS29 [PDB; PDB:9au7]
WASHC2A x4, VPS35 x4, VPS29 x4 [PDB; PDB:8rks]
VPS26C, VPS35L, VPS29 [PDB; PDB:8syo, PDB:8syn]
VPS26C, CCDC22, CCDC93, VPS35L, VPS29 [PDB; PDB:8p0x]
CCDC22, CCDC93, VPS35L, DENND10, VPS29 [PDB; PDB:8p0v]
HT_DM_Cluster187: TXNL1, TXN, ARFRP1, TXN2, VPS29 [Compleat; PMID 22036573]
Vps29-Vps35-Vps26a complex: VPS26A, VPS26B, VPS35, VPS29 [Compleat; PMID 15965486]
Retromer complex, VPS26B variant: VPS26B, VPS35, VPS29 [ComplexPortal; PMID 11102511, 14755292, 17891154, 30072228]
Pigr-Vps35-Vps26a-Vps29 complex: VPS35 x2, VPS29 x2 [Compleat, PDB; PMID 15247922; PDB:8r02, PDB:7bln, PDB:5osh, PDB:2r17, PDB:8r0j]
VPS35-VPS29-VPS26A complex: VPS26A, VPS35, VPS29 [CORUM, Compleat, ComplexPortal, hu.MAP2; PMID 11102511, 14755292, 17891154, 30072228]
Commander complex: VPS26C, CCDC22, CCDC93, VPS35L, COMMD6, COMMD7, COMMD2, COMMD1, DENND10, COMMD5, COMMD4, COMMD8, COMMD9, COMMD3, VPS29, COMMD10 [ComplexPortal, hu.MAP2; PMID 15799966, 34943955, 14755292, 28544880; PDB:8F2R, PDB:8ESD, PDB:8F2U, PDB:8ESE]